Compound A [PMID:15866883]
Type: chemical
Organism: Homo sapiens
Identifier: CID:51529932

Targets:
- Compound A [PMID:15866883] (chemical) up-regulates the activity of LTB4R2 by chemical activation. PMID 31160049